Pathway figure: Galactosylation of total immunoglobulin G (IgG) affects C1q occupation and activation in autoimmune remission and flare
Paper: Novel Concepts of Altered Immunoglobulin G Galactosylation in Autoimmune Diseases. Gillian Dekkers, et al. Front Immunol. 2018;9:553. PMC5867308, F6

Caption: Galactosylation of total immunoglobulin G (IgG) affects C1q occupation and activation in autoimmune remission and flare. In autoimmune diseases, such as rheumatoid arthritis, disease severity is negatively correlated with the degree of galactosylation found in total IgG. Galactosylation of IgG is important for binding to C1q, where a higher degree of IgG Fc galactosylation—and sialylation—increases the affinity. Additionally, C1q requires multimerization/hexamers of IgG for proper activation. During remission (left), C1q-autoantibody engagement might be prevented by preferential interaction with aspecific highly galactosylated IgG, which is abundantly present. During a flare (right), the total IgG galactosylation is low, which reduces the overall threshold of C1q binding, allowing for relatively better binding of pathogenic IgG/immune complexes, allowing activation of the classical complement pathway (green lightning bolt).
